Organism: Mus musculus
Source: CORUM 5.0

Subunits:
- Cul5
- Elob
- Eloc
- Neurl2
- Rbx1

Complex: Ubiquitin E3 ligase (Neurl2, Tceb1, Tceb2, Cul5, Rbx1)